RHEA:72131: agmatine(out) = agmatine(in)

Left side:
- agmatine [agmatinium(2+)] (outside): CHEBI:58145; formula C5H16N4, charge 2; SMILES NC(=[NH2+])NCCCC[NH3+]
Right side:
- agmatine [agmatinium(2+)] (inside): CHEBI:58145; formula C5H16N4, charge 2; SMILES NC(=[NH2+])NCCCC[NH3+]
Reaction SMILES (left to right): NC(=[NH2+])NCCCC[NH3+]>>NC(=[NH2+])NCCCC[NH3+]
Status: approved, transport across a membrane, chemically balanced.

Enzymes curated in Swiss-Prot (15 proteins, 7 organisms):
- Homo sapiens (Human): SLC22A2, Solute carrier family 22 member 2 (O15244; physiological direction left-to-right and right-to-left; experimental; PMID:12538837, PMID:21128598); SLC22A1, Solute carrier family 22 member 1 (O15245; experimental; PMID:21128598); SLC22A3, Solute carrier family 22 member 3 (O75751; experimental; PMID:12538837)
- Rattus norvegicus (Rat): Slc22a3, Solute carrier family 22 member 3 (O88446; experimental; PMID:12538837); Slc22a1, Solute carrier family 22 member 1 (Q63089; by similarity); Slc22a2, Solute carrier family 22 member 2 (Q9R0W2; physiological direction left-to-right and right-to-left; experimental; PMID:12538837)
- Bos taurus (Bovine): SLC22A1, Solute carrier family 22 member 1 (A7MBE0; by similarity)
- Mus musculus (Mouse): Slc22a1, Solute carrier family 22 member 1 (O08966; by similarity); Slc22a2, Solute carrier family 22 member 2 (O70577; physiological direction left-to-right and right-to-left; by similarity); Slc22a3, Solute carrier family 22 member 3 (Q9WTW5; by similarity)
- Oryctolagus cuniculus (Rabbit): SLC22A1, Solute carrier family 22 member 1 (O77504; by similarity); SLC22A2, Solute carrier family 22 member 2 (Q8MJI6; physiological direction left-to-right and right-to-left; by similarity)
- Pongo abelii (Sumatran orangutan) (Pongo pygmaeus abelii): SLC22A2, Solute carrier family 22 member 2 (Q5R5H7; physiological direction left-to-right and right-to-left; by similarity)
- Sus scrofa (Pig): SLC22A2, Solute carrier family 22 member 2 (O02713; physiological direction left-to-right and right-to-left; by similarity); SLC22A1, Solute carrier family 22 member 1 (Q863T6; by similarity)

Literature: PMID:21128598
